Candidate Homo sapiens genes, from OCR of the figure and alias matching: CEACAM21, MYO6, FGF1, FOXN2, LIMK1, IFITM3, NAMPT, CFL1, QPCT, STAP1, SLC22A4, ADORA2B, LPAR1, TNFSF15, RLN1, S100A12, BCL2A1, AQP9, NMB, SOD2, PASK, TNFRSF25, CFL2, SSH1, LTBP3, HLX, IL18RAP, IL1R1, CETP, DPP4, IL1R2, IL18, IL18R1, ADA, MAN1C1, MAN2C1, MGRN1, GCG, TCF7L2, CXCL5, TNFSF10, CTNNB1, RASSF4, LILRA5, FADD, CASP8, GNB5, CXCR2, KLF11, FAS, MNDA, ZFP36, SRGN, CFLAR, EGR1, CLEC7A, EGR2, JUNB, FOSB, DAXX, SIN3A, IER2, PATL2, FOS, NFKB1, TPCN2

Caption: Gene network analysis was performed in GeneMANIA. Shared genes between PD and MDD are displayed in black circles and other genes with the greater number of interactions are displayed in gray circles. The sizes of the gray nodes represent the degree of association with the input genes (i.e, smaller size represents low connectivity). Purple lines indicate coexpression, blue lines indicate pathway, pink lines show physical interactions, green lines are genetic interactions. NAMPT, highlighted in green, was the only common gene across all the datasets.
Paper: Integrative transcriptomic meta-analysis of Parkinson’s disease and depression identifies NAMPT as a potential blood biomarker for de novo Parkinson’s disease. Jose A. Santiago, et al. Sci Rep. 2016;6:34579. PMC5041099, F3
Pathway figure: Integrative transcriptomic meta-analysis of Parkinson’s disease and depression identifies NAMPT as a potential blood biomarker for de novo Parkinson’s disease
